MNXR194751: reaction in the MetaNetX namespace

Reaction: ssDNA/pppdN(pdN) hybrid + diphosphate = Single-stranded DNA + 2 a 2'-deoxyribonucleoside 5'-triphosphate
Not balanced or not checked.
EC numbers: 2.7.7.n16

The same reaction in each source database:
- SABIO-RK 15285: 2 Deoxynucleoside triphosphate + Single-stranded DNA = Diphosphate + ssDNA/pppdN(pdN) hybrid
